S100A10: innate immunity interactions
Curated in InnateDB. Organism: Homo sapiens.

PLA2G4A physically associates with S100A10 (physical association). anti bait coimmunoprecipitation, epithelial cell, cervical cancer cell line, PMID 12163506